One subsystem of Kim2021 - Development of a Genome-Scale Metabolic Model and Phenome Analysis of the Probiotic Escherichia coli Strain Nissle 1917 (BioModels BIOMD0000001062), a genome-scale metabolic model of Escherichia coli: 21 reactions and 22 genes.
The model assigns no subsystems; reactions are grouped by the KEGG pathway of their KEGG reaction, so a group may be only a fragment of its pathway.

reaction | equation | compartment | EC | gene rule | PMID
3-deoxy-D-arabino-heptulosonate 7-phosphate synthetase | D-Erythrose 4-phosphate + H2O + Phosphoenolpyruvate -> 2-Dehydro-3-deoxy-D-arabino-heptonate 7-phosphate + Phosphate | cytosol | 2.5.1.54 | aroF or aroG or aroH | -
3-dehydroquinate synthase | 2-Dehydro-3-deoxy-D-arabino-heptonate 7-phosphate -> 3-Dehydroquinate + Phosphate | cytosol | 4.2.3.4 | aroB | -
3-dehydroquinate dehydratase, irreversible | 3-Dehydroquinate -> 3-Dehydroshikimate + H2O | cytosol | 4.2.1.10 | aroD | -
Shikimate dehydrogenase | 3-Dehydroshikimate + NADPH + H+ <-> NADP+ + Shikimate | cytosol | 1.1.1.25, 1.1.1.282 | aroE or ydiB | -
Shikimate kinase | ATP + Shikimate -> ADP + H+ + Shikimate 5-phosphate | cytosol | 2.7.1.71 | aroK or aroL | -
3-phosphoshikimate 1-carboxyvinyltransferase | Shikimate 5-phosphate + Phosphoenolpyruvate <-> 5-O-(1-Carboxyvinyl)-3-phosphoshikimate + Phosphate | cytosol | 2.5.1.19 | aroA | -
Chorismate synthase | 5-O-(1-Carboxyvinyl)-3-phosphoshikimate -> Chorismate + Phosphate | cytosol | 4.2.3.5 | aroC | -
Anthranilate synthase | Chorismate + L-Glutamine -> Anthranilate + L-Glutamate + H+ + Pyruvate | cytosol | 4.1.3.27 | trpD and trpE | -
Anthranilate phosphoribosyltransferase | Anthranilate + 5-Phospho-alpha-D-ribose 1-diphosphate -> N-(5-Phospho-D-ribosyl)anthranilate + Diphosphate | cytosol | 2.4.2.18 | trpD | -
Phosphoribosylanthranilate isomerase (irreversible) | N-(5-Phospho-D-ribosyl)anthranilate -> 1-(2-Carboxyphenylamino)-1-deoxy-D-ribulose 5-phosphate | cytosol | 5.3.1.24 | trpC | -
Indole-3-glycerol-phosphate synthase | 1-(2-Carboxyphenylamino)-1-deoxy-D-ribulose 5-phosphate + H+ -> C'-(3-Indolyl)-glycerol 3-phosphate + CO2 + H2O | cytosol | 4.1.1.48 | trpC | -
Tryptophan synthase (indoleglycerol phosphate) | C'-(3-Indolyl)-glycerol 3-phosphate -> Glyceraldehyde 3-phosphate + Indole | cytosol | 4.1.2.8, 4.2.1.20 | trpA and trpB | -
Tryptophan synthase (indole) | L-Serine + Indole -> H2O + L-Tryptophan | cytosol | 4.2.1.122, 4.2.1.20 | trpA and trpB | -
Tryptophan synthase (indoleglycerol phosphate) | C'-(3-Indolyl)-glycerol 3-phosphate + L-Serine -> Glyceraldehyde 3-phosphate + H2O + L-Tryptophan | cytosol | 4.2.1.20 | trpA and trpB | -
Phenylalanine transaminase | L-Phenylalanine + 2-Oxoglutarate <-> L-Glutamate + Phenylpyruvate | cytosol | 2.6.1.57, 2.6.1.5, 2.6.1.9, 2.6.1.1 | tyrB or aspC or ilvE | -
Tyrosine transaminase | 2-Oxoglutarate + L-Tyrosine <-> 3-(4-Hydroxyphenyl)pyruvate + L-Glutamate | cytosol | 2.6.1.57, 2.6.1.5, 2.6.1.9, 2.6.1.1 | tyrB or aspC or ilvE | -
Chorismate mutase | Chorismate -> Prephenate | cytosol | 5.4.99.5 | pheA or tyrA | -
Prephenate dehydratase | H+ + Prephenate -> Phenylpyruvate + CO2 + H2O | cytosol | 4.2.1.91, 4.2.1.51 | pheA | -
Prephenate dehydrogenase | NAD+ + Prephenate -> 3-(4-Hydroxyphenyl)pyruvate + CO2 + NADH | cytosol | 1.3.1.12 | tyrA | -
Quinate dehydrogenase | NAD+ + Quinate -> 3-Dehydroquinate + 2 H+ + NADH | cytosol | 1.1.1.24, 1.1.1.282 | ydiB | -
6 deoxy 5 ketofructose 1 phosphate synthase 2 (from fdp) | D-Fructose 1,6-bisphosphate + Methylglyoxal -> 6-deoxy-5-ketofructose 1-phosphate + Glyceraldehyde 3-phosphate | cytosol | 2.2.1.11 | C_RS20260 | -

Subsystem: Phenylalanine, tyrosine and tryptophan biosynthesis